ptger4b (ZFIN:ZDB-GENE-060531-102)
GO-CAM causal activity model. Organism: Danio rerio.

Annotated activities:
- ptger4b has prostaglandin E receptor activity [direct assay: PMID 23770421]